Organism: Shewanella putrefaciens (strain CN-32 / ATCC BAA-453)

Member: Glucans biosynthesis protein G, gene opgG (Sputcn32_2081), UniProt A4Y769
  Location: Periplasm
  Function: Involved in the biosynthesis of osmoregulated periplasmic glucans (OPGs).
  Evidence for the pathway: by sequence model
Member: Glucans biosynthesis glucosyltransferase H, gene opgH (Sputcn32_2080), UniProt A4Y768, EC 2.4.1.-
  Location: Cell inner membrane; Multi-pass membrane protein
  Function: Involved in the biosynthesis of osmoregulated periplasmic glucans (OPGs).
  Evidence for the pathway: by sequence model

Pathway: osmoregulated periplasmic glucan (OPG) biosynthesis (glycan metabolism) in Shewanella putrefaciens (strain CN-32 / ATCC BAA-453).
